MlnR regulon
Cupriavidus taiwanensis, RegPrecise 3

Biological process: Malonate metabolism
Regulator family: GntR/Others
Regulator locus tag: RALTA_A2456
Regulog: MlnR - Ralstonia
Regulator type: Transcription factor
Size: 5 genes in 1 operons
Method: comparative genomics reconstruction; positions are relative to the first gene's start codon

Regulated operons:
- mlnR-matA-h16_A2980-h16_A2979-matB. Site: TAATTCATAATTATGAATTA at -71 (score 6.7). Genes: mlnR (RALTA_A2456): Transcriptional regulator of malonate metabolism, GntR family; matA (RALTA_A2455): Malonyl-CoA decarboxylase; h16_A2980 (RALTA_A2454): putative exported protein; h16_A2979 (RALTA_A2453): methylmalonyl CoA decarboxylase/enoyl-CoA hydratase/isomerase; matB (RALTA_A2452): Malonyl-CoA ligase (EC 6.2.1.3).
